MNXR191345: geranylhydroquinone,NADPH:oxygen oxidoreductase (3''-hydroxylating)

Reaction: H(+) + (2E)-geranylhydroquinone + O2 + NADPH = (2Z)-3''-hydroxygeranylhydroquinone + NADP(+) + H2O
Mass and charge balanced.
Compounds:
- H(+) (MNXM1; mnx:PROTON), H, charge 1, SMILES [H+]
- (2E)-geranylhydroquinone (MNXM3603; chebi:24233), C16H22O2, charge 0, SMILES CC(C)=CCC/C(C)=C/CC1=C(O)C=CC(O)=C1
- O2 (MNXM735438; chebi:15379), O2, charge 0, SMILES O=O
- NADPH (MNXM738702; chebi:57783), C21H26N7O17P3, charge -4, SMILES NC(=O)C1=CN([C@@H]2O[C@H](COP(=O)([O-])OP(=O)([O-])OC[C@H]3O[C@@H](N4C=NC5=C4N=CN=C5N)[C@H](OP(=O)([O-])[O-])[C@@H]3O)[C@@H](O)[C@H]2O)C=CC1
- (2Z)-3''-hydroxygeranylhydroquinone (MNXM3829; chebi:61158), C16H22O3, charge 0, SMILES CC(C)=CCC/C(=C/CC1=C(O)C=CC(O)=C1)CO
- NADP(+) (MNXM5; chebi:58349), C21H25N7O17P3, charge -3, SMILES NC(=O)C1=CC=C[N+]([C@@H]2O[C@H](COP(=O)([O-])OP(=O)([O-])OC[C@H]3O[C@@H](N4C=NC5=C4N=CN=C5N)[C@H](OP(=O)([O-])[O-])[C@@H]3O)[C@@H](O)[C@H]2O)=C1
- H2O (WATER; mnx:WATER), H2O, charge 0, SMILES [H]O[H]
EC numbers: 1.14.13.116 (Transferred entry: 1.14.14.174)

The same reaction in each source database:
- ModelSEED rxn15912 (geranylhydroquinone,NADPH:oxygen oxidoreductase (3''-hydroxylating); GHQ 3''-hydroxylase; R09042; geranylhydroquinone 3''-hydroxylase): NADPH + O2 + H+ + Geranylhy droquinone = H2O + NADP + 3''-Hydroxy-geranylhydroquinone
- ModelSEED rxn25235 (geranylhydroquinone,NADPH:oxygen oxidoreductase (3''-hydroxylating); GHQ 3''-hydroxylase; RXN-8922.v; geranylhydroquinone 3''-hydroxylase): NADPH + O2 + H+ + Geranylhy droquinone = H2O + NADP + 3''-Hydroxy-geranylhydroquinone
